BAAT (Homo sapiens): relations recorded in PathBank
Pathway Commons derived these pairs by rule from the database's reactions. Any PMIDs belong to those reactions, and may not test the pair.

BAAT catalyses a step that follows the step catalysed by CSAD; GAD1 [PMID 10884298, 11980911]; GNMT; SARDH; SHMT1 [PMID 627563, 8505317, 8611185, 9038835, 11980911]; SHMT2 [PMID 8999870].
BAAT catalyses a step that precedes the step catalysed by ACAT1 [PMID 5725512, 17371050]; ACAT2 [PMID 9153233, 10092594, 10578051, 10817395, 10884298, 10944470 and 7 more]; ACLY [PMID 1371749, 2037576, 2295639, 8034703, 9153233, 10092594 and 19 more]; ACSL1 [PMID 1531127, 2037576, 8034703, 9153233, 9784915, 10092594 and 21 more]; ACSS1; ACSS2 [PMID 2037576, 8034703, 9153233, 10092594, 10578051, 10817395 and 12 more]; DLAT; SLC27A2 [PMID 2037576, 8034703, 9153233, 9784915, 10092594, 10198260 and 28 more].